Pathway: tRNA-queuosine biosynthesis
Organism: Francisella tularensis subsp. novicida (strain ATCC 15482 / CCUG 33449 / U112)

Class: tRNA modification

Member: S-adenosylmethionine:tRNA ribosyltransferase-isomerase, gene queA (FTN_1234), UniProt A0Q7A0, EC 2.4.99.17
  7-aminomethyl-7-carbaguanosine(34) in tRNA + S-adenosyl-L-methionine = epoxyqueuosine(34) in tRNA + adenine + L-methionine + 2 H(+) [RHEA:32155]
  Location: Cytoplasm
  Evidence for the pathway: by sequence model
Member: Queuine tRNA-ribosyltransferase, gene tgt (FTN_1100), UniProt A0Q6X1, EC 2.4.2.29
  7-aminomethyl-7-carbaguanine + guanosine(34) in tRNA = 7-aminomethyl-7-carbaguanosine(34) in tRNA + guanine [RHEA:24104]
  Cofactors: Zn(2+)
  Function: Catalyzes the base-exchange of a guanine (G) residue with the queuine precursor 7-aminomethyl-7-deazaguanine (PreQ1) at position 34 (anticodon wobble position) in tRNAs with GU(N) anticodons (tRNA-Asp, -Asn, -His and -Tyr). Catalysis occurs through a double-displacement mechanism. The nucleophile active site attacks the C1' of nucleotide 34 to detach the guanine base from the RNA, forming a covalent enzyme-RNA intermediate. The proton acceptor active site deprotonates the incoming PreQ1, allowing a nucleophilic attack on the C1' of the ribose to form the product. After dissociation, two additional enzymatic reactions on the tRNA convert PreQ1 to queuine (Q), resulting in the hypermodified nucleoside queuosine (7-(((4,5-cis-dihydroxy-2-cyclopenten-1-yl)amino)methyl)-7-deazaguanosine).
  Evidence for the pathway: by sequence model
